EC 2.7.1.1: hexokinase (BRENDA) (part 8 of 17)
Reaction: ATP + D-hexose = ADP + D-hexose 6-phosphate

Protein in Rattus norvegicus: Wistar rats; hexokinase type II [Easterby 1982]; studied in [Nakashima 1988, Nemat-Gorgani 1985, Tu 1996, Takeuchi 1996, Roncero 2000, Brocklehurst 2004, Grimsby 2003, Zelent 2005, Baltrusch 2005, Marin-Hernandez 2006, Futamura 2006, Sanz 2007, Sorenson 2007, Romero-Navarro 2006, Zhang 2008, Wang 2008, Zhuravliova 2009, Agius 2008, Nishimura 2009, Iynedjian 2009, Wei 2009, Cifuentes 2008, Polakof 2009b, Genabai 2009, Roncero 2009]; studied in [Vilches-Flores 2009, Hiskett 2009, John 2011, Mergenthaler 2012]; HK I+, a modified form of HK I; hexokinase type I [Hashimoto 2002]; hexokinase type I [Serafini 1986, White 1989]; hexokinase IV or D [Vandercammen 1991]; Sprague-Dawley albino rats, hexokinases B and C [Radojkovic 1987]; recombinant hexokinases II and III [Sui 2002]; adult male Wistar rats [Schuit 1999]; hexokinase type II; hexokinase type I [Muzi 2001]; Hk1 (P05708) (recombinant hexokinase type I) [Sebastian 1999]; male Wistar rats [Monasterio 2003]; Hk1 (P05708), Hk2 (P27881) [Southworth 2007]; Hk2 (P27881) [Roberts 2014]; Hk1 (P05708) [Ziamajidi 2017]
Reaction and mechanism in Rattus norvegicus: ATP + D-hexose = ADP + D-hexose 6-phosphate (non-cooperative conditions shows an ordered kinetic mechanism with MgADP as the last product to be released) [Monasterio 2003]
Natural substrates and products in Rattus norvegicus: D-glucose + ATP -> D-glucose 6-phosphate + ADP (glycolytic enzyme) [Nakashima 1988]; D-glucose + ATP -> D-glucose 6-phosphate + ADP (binding of brain enzyme to the outer mitochondrial membrane plays a role in regulation of hexokinase activity in vivo, and thereby of the cerebral glycolytic rate) [Nemat-Gorgani 1985]; D-glucose + ATP -> D-glucose 6-phosphate + ADP (glucose metabolism) [Radojkovic 1987, Sui 2002, Schuit 1999, Muzi 2001]; D-glucose + ATP -> D-glucose 6-phosphate + ADP (initial catalytic step of the cerebral glucose metabolism, glucose 6-phosphate represents a major regulatory influence on the in vivo activity) [White 1989]; ATP + D-glucose -> ADP + D-glucose 6-phosphate [Tu 1996, Takeuchi 1996, Roncero 2000, Monasterio 2003, Brocklehurst 2004, Grimsby 2003]; hexokinase I and hexokinase II are independently regulated, implying that they perform different roles in cardiac glucose regulation [Southworth 2007]; the enzyme plays a role in glycogen synthesis and glucose homeostasis [Romero-Navarro 2006]
Substrates and products in Rattus norvegicus: D-fructose + ATP -> ADP + D-fructose 6-phosphate [Easterby 1982]; D-glucosamine + ATP -> ADP + D-glucosamine 6-phosphate [Easterby 1982]; D-glucose + ATP -> ADP + D-glucose 6-phosphate [Easterby 1982, Nakashima 1988, Hashimoto 2002, Serafini 1986, Vandercammen 1991, Nemat-Gorgani 1985, Radojkovic 1987, Sui 2002, Schuit 1999, Muzi 2001, Sebastian 1999]; D-mannose + ATP -> ADP + D-mannose 6-phosphate [Easterby 1982, Vandercammen 1991, Radojkovic 1987]; ligand binding sites in the N- and C-terminal halves and interactions between these sites [Hashimoto 2002]; ATP + 2-deoxy-D-glucose -> ADP + 2-deoxy-D-glucose 6-phosphate [Vandercammen 1991, Muzi 2001, Monasterio 2003]; not: D-galactose [Vandercammen 1991]; not: trehalose [Vandercammen 1991]; D-fructose + ATP -> ADP + D-fructose 6-phosphate (hexokinase C) [Radojkovic 1987]; D-fructose + ATP -> ADP + D-fructose 6-phosphate (poor substrate) [White 1989]; D-glucose + ATP -> ADP + D-glucose 6-phosphate (good substrate) [White 1989]; D-mannose + ATP -> ADP + D-mannose 6-phosphate (good substrate) [White 1989]; isolated catalytically active 51 kDa C-fragment and 52 kDa N-fragment without catalytic activity, both fragments contain discrete binding sites for hexoses and hexose 6-phosphates, one of each pair of sites must be latent in the intact enzyme, the regulatory site binding glucose 6-phosphate is associated with the N-terminal half [White 1989]; 2-fluoro-2-deoxy-D-glucose + ATP -> 2-fluoro-2-deoxy-D-glucose 6-phosphate + ADP [Muzi 2001]; structure model of hexokinase I [Sebastian 1999]; allosteric regulation of hexokinase I, the functional regulatory glucose 6-phosphate binding site is located in the N-terminal half [Sebastian 1999]; ATP + D-hexose -> ADP + D-hexose 6-phosphate [Monasterio 2003]; ATP + D-glucose -> ADP + D-glucose 6-phosphate [Zhuravliova 2009, Agius 2008, Nishimura 2009, Iynedjian 2009, Cifuentes 2008, Polakof 2009b, Roncero 2009, Vilches-Flores 2009, Hiskett 2009, Ziamajidi 2017]; hexose + ATP -> ADP + hexose 6-phosphate [Iynedjian 2009]
Cofactors in Rattus norvegicus: ATP [Easterby 1982, Nakashima 1988, Hashimoto 2002, Serafini 1986, Vandercammen 1991, Nemat-Gorgani 1985, Radojkovic 1987, White 1989, Sui 2002, Schuit 1999, Muzi 2001, Sebastian 1999, Brocklehurst 2004, Grimsby 2003, Zhuravliova 2009, Agius 2008, Nishimura 2009, Iynedjian 2009, Cifuentes 2008, Polakof 2009b, Roncero 2009, Vilches-Flores 2009, Hiskett 2009]; ATP (formation of MgATP2- before reaction) [Monasterio 2003]
Metals and ions in Rattus norvegicus: Mg2+ [Monasterio 2003, Grimsby 2003]; Mg2+ (required for activity) [Agius 2008]; K+ (increases the activity of glucokinase) [Polakof 2009b]
Activators (+) in Rattus norvegicus: RO-28-1675 (lowers the threshold concentration of D-glucose required for insulin release from 7 mM to 3 mM in pancreatic islets in vivo, reduced blood glucose level in vivo after feeding to type 2 diabetic Goto-Kakizaki rats and supresses endogenous glucose production in ZDF-Gmi rats) [Grimsby 2003]; the allosteric activator compound A, increases the level of cytoplasmic glucokinase in both isolated rat primary hepatocytes and the liver tissues from rats. Compound A interacts with glucose-bound free GK, thereby impairing the association of glucokinase and glucokinase regulatory protein [Futamura 2006]; 6-Phosphofructo-2-kinase/fructose-2,6-bisphosphatase [Agius 2008]; glucokinase-associated protein (stimulates glucokinase activity by 30-40% when present at a 3-5fold molar excess and 2.5fold at a 50fold molar excess) [Agius 2008]; polyubiquitin (causes modest activation) [Agius 2008]; 2-(methylamino)-N-(4-methyl-1,3-thiazol-2-yl)-5-[(4-methyl-4H-1,2,4-triazol-3-yl)sulfanyl]benzamide [Nishimura 2009]; 2-amino-4-chloro-N-(4-methyl-1,3-thiazol-2-yl)benzamide [Nishimura 2009]; 2-amino-5-(1H-imidazol-2-ylsulfanyl)-N-(4-methyl-1,3-thiazol-2-yl)benzamide [Nishimura 2009]; 2-amino-5-(2-fluorophenoxy)-N-(4-methyl-1,3-thiazol-2-yl)benzamide [Nishimura 2009]; 2-amino-5-(2-methoxyphenoxy)-N-(4-methyl-1,3-thiazol-2-yl)benzamide [Nishimura 2009]; 2-amino-5-(3-fluorophenoxy)-N-(4-methyl-1,3-thiazol-2-yl)benzamide [Nishimura 2009]; 2-amino-5-(4-fluorophenoxy)-N-(4-methyl-1,3-thiazol-2-yl)benzamide [Nishimura 2009]; 2-amino-5-(ethylsulfanyl)-N-(4-methyl-1,3-thiazol-2-yl)benzamide [Nishimura 2009]; 2-amino-5-chloro-N-(1,3-thiazol-2-yl)benzamide [Nishimura 2009]; 2-amino-5-chloro-N-(4-methyl-1,3-thiazol-2-yl)benzamide [Nishimura 2009]; 2-amino-5-ethoxy-N-(4-methyl-1,3-thiazol-2-yl)benzamide [Nishimura 2009]; 2-amino-5-[(1-methyl-1H-imidazol-2-yl)sulfanyl]-N-(4-methyl-1,3-thiazol-2-yl)benzamide [Nishimura 2009]; 2-amino-5-[(4-methyl-4H-1,2,4-triazol-3-yl)sulfanyl]-N-(1,2,4-thiadiazol-5-yl)benzamide [Nishimura 2009]; 2-amino-5-[(4-methyl-4H-1,2,4-triazol-3-yl)sulfanyl]-N-(1,3-thiazol-2-yl)benzamide [Nishimura 2009]; 2-amino-5-[(4-methyl-4H-1,2,4-triazol-3-yl)sulfanyl]-N-[4-(trifluoromethyl)-1,3-thiazol-2-yl]benzamide [Nishimura 2009]; 2-amino-5-[2-[methyl(methylidene)oxido-l6-sulfanyl]phenoxy]-N-(4-methyl-1,3-thiazol-2-yl)benzamide [Nishimura 2009]; 2-amino-N-(1,3-thiazol-2-yl)benzamide [Nishimura 2009]; 2-amino-N-(3-methyl-1,2,4-thiadiazol-5-yl)-5-(phenylsulfanyl)benzamide [Nishimura 2009]
Activators (+) in Rattus norvegicus: 2-amino-N-(3-methyl-1,2,4-thiadiazol-5-yl)-5-(pyridin-2-ylsulfanyl)benzamide [Nishimura 2009]; 2-amino-N-(3-methyl-1,2,4-thiadiazol-5-yl)-5-(pyridin-3-ylsulfanyl)benzamide [Nishimura 2009]; 2-amino-N-(3-methyl-1,2,4-thiadiazol-5-yl)-5-(pyridin-4-ylsulfanyl)benzamide [Nishimura 2009]; 2-amino-N-(3-methyl-1,2,4-thiadiazol-5-yl)-5-[(4-methyl-4H-1,2,4-triazol-3-yl)sulfanyl]benzamide [Nishimura 2009]; 2-amino-N-(4-methyl-1,3-thiazol-2-yl)-5-(4H-1,2,4-triazol-3-ylsulfanyl)benzamide [Nishimura 2009]; 2-amino-N-(4-methyl-1,3-thiazol-2-yl)-5-(phenylsulfanyl)benzamide [Nishimura 2009]; 2-amino-N-(4-methyl-1,3-thiazol-2-yl)-5-(pyridin-2-ylsulfanyl)benzamide [Nishimura 2009]; 2-amino-N-(4-methyl-1,3-thiazol-2-yl)-5-[(4-methyl-4H-1,2,4-triazol-3-yl)sulfanyl]benzamide [Nishimura 2009]; 2-amino-N-(4-methylthiazol-2-yl)-5-phenoxybenzamide [Nishimura 2009]; 2-amino-N-(5-methyl-1,3-thiazol-2-yl)-5-[(4-methyl-4H-1,2,4-triazol-3-yl)sulfanyl]benzamide [Nishimura 2009]; 2-amino-N-[4-(hydroxymethyl)-1,3-thiazol-2-yl]-5-[(4-methyl-4H-1,2,4-triazol-3-yl)sulfanyl]benzamide [Nishimura 2009]; ethyl 2-[([2-amino-5-[(4-methyl-4H-1,2,4-triazol-3-yl)sulfanyl]phenyl]carbonyl)amino]-1,3-thiazole-4-carboxylate [Nishimura 2009]; N-(4-methyl-1,3-thiazol-2-yl)-3-[(4-methyl-4H-1,2,4-triazol-3-yl)sulfanyl]benzamide [Nishimura 2009]; N-(4-methyl-1,3-thiazol-2-yl)-5-[(4-methyl-4H-1,2,4-triazol-3-yl)sulfanyl]-2-nitrobenzamide [Nishimura 2009]; bad peptide [Iynedjian 2009]; glucokinase-associated phosphatase [Iynedjian 2009]; not affected by 6-phosphofructo-2-kinase/fructose-2,6-bisphosphatase [Iynedjian 2009]; pentaubiquitin [Iynedjian 2009]; propionyl-CoA carboxylase beta-subunit [Iynedjian 2009]; GKA50 [Wei 2009]; LY-2121260 [Wei 2009]
Inhibitors (-) in Rattus norvegicus: ADP [Easterby 1982]; D-glucose 1,6-diphosphate [Easterby 1982]; D-glucose 6-phosphate [Easterby 1982, White 1989]; phosphate [Easterby 1982]; 1,5-Anhydro-D-glucitol 6-phosphate (HK I and HK I+, the D84A mutant of HK I has 2fold increased Ki, HK I: low millimolar concentrations of phosphate antagonize inhibition by competing for an anion binding site in the N-terminal half of HK I, HK I+: insert abolishes the antagonism of phosphate) [Hashimoto 2002]; D-glucose 6-phosphate (inhibition of HK I, antagonism of inhibition by low millimolar concentrations of phosphate results from competition of this ligands for an anion binding site in the N-terminal half of HK I, mechanism) [Hashimoto 2002]; phosphate (at higher concentrations, binds to a lower affinity site in the C-terminal half, HK I and HK I+) [Hashimoto 2002]; acetate (noncompetitive to glucose) [Vandercammen 1991]; Br- (noncompetitive to glucose) [Vandercammen 1991]; Cl- (noncompetitive to glucose) [Vandercammen 1991]; F- (noncompetitive to glucose) [Vandercammen 1991]; I- (noncompetitive to glucose) [Vandercammen 1991]; enzymes from rat brain and bovine heart are not inhibited by palmitoyl-CoA or regulatory protein [Vandercammen 1991]; N-acetyl-D-glucosamine [Vandercammen 1991]; NO3- (noncompetitive to glucose) [Vandercammen 1991]; palmitoyl-CoA (inhibition of enzymes from rat liver, pig liver, Buffo marinus, no inhibition: rat brain, bovine heart, yeast; inhibitor binds to a site distinct from the catalytic site, noncompetitive to MgATP2-, competitive to glucose, synergistic with N-acetylglucosamine) [Vandercammen 1991]; phosphate (noncompetitive to glucose) [Vandercammen 1991]; Regulatory protein (inhibition of enzymes from rat liver, pig liver, Buffo marinus, no inhibition: rat brain, bovine heart, yeast; inhibitor binds to a site distinct from the catalytic site, noncompetitive to MgATP2-, competitive to glucose, synergistic with N-acetylglucosamine, phosphate and sulfate decrease inhibition, monovalent anions antagonize inhibition with the following decreasing order of potency: I-, Br-, NO3-, Cl-, F-, acetate) [Vandercammen 1991]; SO42- (noncompetitive to glucose) [Vandercammen 1991]; acidic phospholipids (irreversible inhibition, binds at the nucleotide-binding site of enzyme, ATP and glucose 6-phosphate protect, effectiveness of various ligands in protection against inhibition, effect of pH and temperature) [Nemat-Gorgani 1985]; cardiolipin (effectiveness of various ligands in protection against inhibition, effect of pH and temperature) [Nemat-Gorgani 1985]
Inhibitors (-) in Rattus norvegicus: Cibacron blue (competitive to ATP) [Nemat-Gorgani 1985]; D-glucose 6-phosphate (reversible product inhibition) [Nemat-Gorgani 1985]; not inhibited by 1 mM phosphatidylethanolamine or phosphatidylcholine [Nemat-Gorgani 1985]; phosphatidylinositol (effectiveness of various ligands in protection against inhibition, effect of pH and temperature) [Nemat-Gorgani 1985]; phosphatidylserine [Nemat-Gorgani 1985]; D-glucose (hexokinase C: above 0.2 mM, inhibition partially relieved by ATP concentrations above 1 mM, inhibition is not pH-dependent) [Radojkovic 1987]; D-glucose 6-phosphate (competitive versus ATP; hexokinase C: strong inhibition) [Radojkovic 1987]; 1,5-Anhydro-D-glucitol 6-phosphate (intact enzyme and catalytically active 51 kDa C fragment of hexokinase) [White 1989]; arsenate (catalytically active 51 kDa C fragment of hexokinase) [White 1989]; phosphate (competitive versus ATP; intact enzyme: at high concentrations, catalytically active 51 kDa C fragment of hexokinase: also at low concentrations; noncompetitive to glucose) [White 1989]; SO42- (catalytically active 51 kDa C fragment of hexokinase) [White 1989]; D-glucose (higher than 100 mM; inhibits hexokinase III) [Sui 2002]; 1,5-Anhydro-D-glucitol 6-phosphate (hexokinase I, antagonism by phosphate at low concentrations) [Sebastian 1999]; D-glucose 6-phosphate (product inhibition of hexokinase I, antagonism by phosphate at low concentrations results from competition for a common anion binding site located in the N-terminal half) [Sebastian 1999]; phosphate (competitive versus ATP; hexokinase I, at high concentrations) [Sebastian 1999]; 2-deoxy-D-glucose (low substrate inhibition) [Monasterio 2003]; 5,5'-dithiobis-(2-nitrobenzoic acid) (inactivation, protection by MgADP-, AMP, 2-deoxyglucose, glucose, and mannose probably via binary complex formation, no protection by glucose 6-phosphate, slight protection by MgATP2-) [Monasterio 2003]; AMP (binds to free enzyme and to D-glucose-enzyme) [Monasterio 2003]; Cr(III)-ATP (complex of ATP with chromium in the 3+ oxidation state, mixed versus MgATP2-, competitive inhibition versus 2-deoxyglucose) [Monasterio 2003]; MgADP- (product inhibition, mixed type inhibition versus MgATP2-, competitive inhibition versus 2-deoxyglucose) [Monasterio 2003]; inhibition mechanism, overview [Monasterio 2003]; N-acetylglucosamine (mixed versus MgATP2-, competitive inhibition versus 2-deoxyglucose) [Monasterio 2003]; glucokinase regulatory protein (i.e. GKRP, recombinantly expressed in Escherichia coli, inhibition in absence of fructose 6-phosphate or sorbitol 6-phosphate, competitive to D-glucose, fructose 1-phosphate and chloride are reversing the inhibition) [Brocklehurst 2004]
Inhibitors (-) in Rattus norvegicus: D-glucose 6-phosphate (hexokinase activity is strongly inhibited by high, but physiological, concentrations of glucose 6-phosphate) [Marin-Hernandez 2006]; Insulin (decreases glucokinase activity at 5.5 mM glucose and at 10 mM glucose. No effect at 2.8 mM glucose or at 20 mM glucose) [Sanz 2007]; leptin (decreases glucokinase activity at all glucose concentrations tested) [Sanz 2007]; neuropeptide Y [Sanz 2007]; palmitoyl-CoA (glucokinase is inhibited by endogenous long-chain fatty acyl-CoA in islets from omega3-depleted rats) [Zhang 2008]; glucokinase regulatory protein (competitive inhibitor of glucokinase, in the fasted state, glucokinase is in part sequestered in the nucleus in an inactive state, complexed to a specific regulatory protein, glucokinase regulatory protein) [Agius 2008]; glucokinase regulatory protein (binding of fructose 6-phosphate to glucokinase regulatory protein favors the glucokinase regulatory protein-glucokinas interaction with a negative effect on enzyme activity, while binding of fructose-1-phosphate weakens the glucokinase regulatory protein-glucokinase interaction and releases active glucokinase, the reversible association of glucokinase with glucokinase regulatory protein does more than simply regulate the catalytic activity of glucokinase, it also appears to underlie the intracellular trafficking of glucokinase between cytoplasm and nucleus) [Iynedjian 2009]; D-glucose 6-phosphate (D-glucose 6-phosphate at physiological concentrations is a potent inhibitor of hexokinase isoforms I and II but not of hexokinase type IV) [Cifuentes 2008]; glucokinase regulatory protein (inhibits competitively GCK activity with D-glucose, inhibition of glucokinase activity by glucokinase regulatory protein in vivo is enhanced by fructose 6-phosphate or sorbitol 6-phosphate) [Polakof 2009b]; not inhibited by D-glucose 6-phosphate [Polakof 2009b]; glucokinase regulatory protein [Roncero 2009]; no product inhibition by D-glucose 6-phosphate [Roncero 2009]; glucokinase regulatory protein (binds glucokinase in the nucleus and inhibits its activity) [Hiskett 2009]; not inhibited by D-glucose-6-phosphate [Hiskett 2009]; phenylpyruvic acid (the enzyme decreases the activity of enzyme in the presence and absence of glucose-6-phosphate (G6P) and increases the release of the enzyme from mitochondria) [Ziamajidi 2017]
Ki in Rattus norvegicus: 0.015 mM for D-glucose 6-phosphate (ATP) [Easterby 1982]; 0.026 mM for D-glucose 6-phosphate (hexose) [Easterby 1982]; 3 mM for D-Glucose 1,6-bisphosphate [Easterby 1982]; 3.5 mM for ADP [Easterby 1982]; 5.3 mM for phosphate [Easterby 1982]; 5-6 mM for 1,5-Anhydro-D-glucitol 6-phosphate (HK I+ and its D84A mutant) [Hashimoto 2002]; 16 mM for 1,5-Anhydro-D-glucitol 6-phosphate (HK I) [Hashimoto 2002]; 32 mM for 1,5-Anhydro-D-glucitol 6-phosphate (D84A mutant of HK I) [Hashimoto 2002]; 0.0035 mM for palmitoyl-CoA [Vandercammen 1991]; 0.18 mM for D-glucose 6-phosphate (hexokinase C, versus ATP, at 0.2 mM glucose) [Radojkovic 1987]; 0.01-0.02 mM for 1,5-Anhydro-D-glucitol 6-phosphate (catalytically active 51 kDa C fragment of hexokinase) [White 1989]; 6 mM for phosphate (catalytically active 51 kDa C fragment of hexokinase, versus ATP) [White 1989]; 35 mM for phosphate (intact hexokinase I) [White 1989]; 60 mM for phosphate (catalytically active 51 kDa C fragment of hexokinase, versus glucose) [White 1989]; 0.014 mM for 1,5-Anhydro-D-glucitol 6-phosphate (recombinant wild-type hexokinase I) [Sebastian 1999]; 0.018 mM for 1,5-Anhydro-D-glucitol 6-phosphate (recombinant D84E mutant hexokinase I) [Sebastian 1999]; 0.028 mM for 1,5-Anhydro-D-glucitol 6-phosphate (recombinant D84K mutant hexokinase I) [Sebastian 1999]; 0.033 mM for 1,5-Anhydro-D-glucitol 6-phosphate (recombinant D84A mutant hexokinase I) [Sebastian 1999]; 13 mM for phosphate (recombinant D84K mutant hexokinase I) [Sebastian 1999]; 15 mM for phosphate (recombinant D84E mutant hexokinase I) [Sebastian 1999]; 17 mM for phosphate (recombinant wild-type hexokinase I) [Sebastian 1999]; 18 mM for phosphate (recombinant D84A mutant hexokinase I) [Sebastian 1999]; inhibition kinetics, overview [Monasterio 2003]; 0.63 mM for N-acetylglucosamine (pH 8.0, 30°C, versus 2-deoxyglucose) [Monasterio 2003]; 0.8 mM for N-acetylglucosamine (pH 8.0, 30°C, versus MgATP2-) [Monasterio 2003]; 4.5 mM for Cr(III)-ATP (pH 6.9, 30°C, versus MgATP2-) [Monasterio 2003]; 40.7 mM for 2-deoxy-D-glucose (pH 8.0, 30°C, versus MgATP2-) [Monasterio 2003]
KM in Rattus norvegicus: 0.05 mM for D-glucose (at 30°C, pH 7.5) [Easterby 1982]; 0.06 mM for D-mannose (at 30°C, pH 7.5) [Easterby 1982]; 0.06 mM for D-glucosamine (at 30°C, pH 7.5) [Easterby 1982]; 0.5 mM for ATP (at 30°C, pH 7.5) [Easterby 1982]; 0.9 mM for D-fructose (at 30°C, pH 7.5) [Easterby 1982]; 0.13 mM for D-glucose [Nakashima 1988]; 1.4 mM for ATP [Nakashima 1988]; 0.05-0.053 mM for D-glucose (HK I, HKI+ and their D84A mutants) [Hashimoto 2002]; 0.45-0.47 mM for ATP (HK I and its D84A mutant) [Hashimoto 2002]; 1.3-1.4 mM for ATP (HK I+ and its D84A mutant) [Hashimoto 2002]; 0.1 mM for 2-deoxy-D-glucose (rat brain enzyme, hexokinase I) [Vandercammen 1991]; 0.125 mM for 2-deoxy-D-glucose (bovine heart enzyme, hexokinase II) [Vandercammen 1991]; 9 mM for 2-deoxy-D-glucose (rat liver enzyme, hexokinase IV) [Vandercammen 1991]; 0.025 mM for D-glucose (hexokinase C) [Radojkovic 1987]; 0.16 mM for D-glucose (hexokinase B) [Radojkovic 1987]; 0.4 mM for ATP (hexokinase B) [Radojkovic 1987]; 0.6 mM for ATP (hexokinase C) [Radojkovic 1987]; 0.035 mM for D-glucose (hexokinase III) [Sui 2002]; 0.146 mM for D-glucose (hexokinase II) [Sui 2002]; 0.44 mM for ATP (hexokinase II) [Sui 2002]; 0.71 mM for ATP (hexokinase III) [Sui 2002]; 0.039 mM for D-glucose (HK I, at 25°C, pH 7.4) [Muzi 2001]; 0.068-0.077 mM for 2-fluoro-2-deoxy-D-glucose (HK I, at 25°C, pH 7.4) [Muzi 2001]; 0.129-0.137 mM for D-glucose (HK II, at 25°C, pH 7.4) [Muzi 2001]; 0.166-0.174 mM for 2-fluoro-2-deoxy-D-glucose (HK II, at 25°C, pH 7.4) [Muzi 2001]; 0.18 mM for 2-deoxy-D-glucose (HKI, at 25°C, pH 7.4) [Muzi 2001]; 0.613 mM for 2-deoxy-D-glucose (HKII, at 25°C, pH 7.4) [Muzi 2001]; 0.035-0.038 mM for D-glucose (recombinant wild-type hexokinase I, D84A, D84E and D84K mutants) [Sebastian 1999]; 0.43-0.47 mM for ATP (recombinant wild-type hexokinase I, D84A, D84E and D84K mutants) [Sebastian 1999]; 7.4 mM for D-glucose (31°C and pH 7.7, fetal glucokinase) [Tu 1996]; 7.7 mM for D-glucose (31°C and pH 7.7, adult glucokinase) [Tu 1996]; non-cooperative conditions shows an ordered, ternary-complex mechanism with MgADP- as the last product to be released, hyperbolic kinetics with both 2-deoxyglucose and MgATP2- [Monasterio 2003]; 0.56 mM for ATP (pH 8.0, 30°C) [Monasterio 2003]; 0.56 mM for ATP (ATP in form of MgATP2-) [Monasterio 2003]; 19.2 mM for 2-deoxy-D-glucose (pH 8.0, 30°C) [Monasterio 2003]
Specific activity in Rattus norvegicus: 120 µmol/min/mg (hexokinase type II, at 30°C) [Easterby 1982]; 23.5 µmol/min/mg (hexokinase C, at 30°C, pH 7.5) [Radojkovic 1987]; 86 µmol/min/mg (hexokinase B, at 30°C, pH 7.5) [Radojkovic 1987]; 60 µmol/min/mg (intact 100 kDa enzyme) [White 1989]; 110 µmol/min/mg (catalytically active 51 kDa C fragment of hexokinase) [White 1989]; 0.0001 µmol/min/mg (fetal glucokinase) [Tu 1996]; 0.0003 µmol/min/mg (adult glucokinase) [Tu 1996]; 0.26 µmol/min/mg (hepatocytes) [Takeuchi 1996]; 0.57 µmol/min/mg (rat hepatocytes treated with adenovirus containing the entire coding sequence of rat liver glucokinase) [Takeuchi 1996]; 1.5 µmol/min/mg (partially purified liver enzyme) [Monasterio 2003]; 70 µmol/min/mg (purified liver enzyme) [Monasterio 2003]
Function in Rattus norvegicus: malfunction (defect in the activation of glucokinase is potential contributing factor to the dysregulation of hepatic glucose metabolism in type 2 diabetes) [Agius 2008]; physiological function (glucokinase acts as a hepatic glucose sensor that permits hepatic metabolism to respond appropriately to changes in plasma glucose concentrations) [Hiskett 2009]; metabolism (HKI exclusively promotes glycolysis) [John 2011]; metabolism (HKII promotes glycolysis when bound to mitochondria. Promotes glycogen synthesis when located in the cytosol) [John 2011]; malfunction (hypoxia-inducible factor (HIF)-1-regulated glycolytic enzyme hexokinase II (HKII) acts as a molecular switch that determines cellular fate by regulating both cytoprotection and induction of apoptosis based on the metabolic state. Together with phosphoprotein enriched in astrocytes (PEA15), HKII inhibits apoptosis after hypoxia. In contrast, HKII accelerates apoptosis in the absence of PEA15 and under glucose deprivation) [Mergenthaler 2012]; physiological function (inhibition of hexokinase-II diminishes, while overexpression of hexokinase-II potentiates autophagy induced by glucose deprivation in cardiomyocyte and noncardiomyocyte cells. Hexokinase-II binds to and inhibits the autophagy suppressor, mTOR complex 1 (TORC1), and this binding is increased by glucose deprivation. Mutating the TOS motif, a scaffold sequence responsible for binding TORC1 substrates, in hexokinase-II blocks its ability to bind to TORC1 and regulate protective autophagy. The transition from glycolysis to autophagy appears to be regulated by a decrease in glucose-6 phosphate) [Roberts 2014]
Expression in Rattus norvegicus: up-regulated (mitochondrial hexokinase activity is increased in social isolated rats) [Zhuravliova 2009]; up-regulated (in the liver, expression of glucokinase is strictly dependent on the presence of insulin, insulin induction of glucokinase in hepatocytes is suppressed by the inhibitors of phosphoinositide 3-kinase, wortmannin, and LY294002) [Iynedjian 2009]; up-regulated (tissue mRNA levels are increased following a single neutral protamine Hagadorn insulin injection, basal glucokinase gene expression is elevated by precedent insulin dosing) [Genabai 2009]; up-regulated (biotin increases glucokinase expression, inhibition of soluble guanylate cyclase or protein kinase G signalling suppresses biotin-induced glucokinase expression, inhibition of insulin secretion with diazoxide or nifedipine prevents biotin-stimulated glucokinase mRNA increase) [Vilches-Flores 2009]
Localisation in Rattus norvegicus: soluble (hexokinase type II, largely soluble) [Easterby 1982]; mitochondrial outer membrane (bound to a receptor complex) [Nakashima 1988]; mitochondrial outer membrane (binding of brain enzyme to the outer mitochondrial membrane plays a role in regulation of hexokinase activity in vivo) [Nemat-Gorgani 1985]; cytosol (hexokinases A, B and C, mainly B and C) [Radojkovic 1987]; mitochondrion (hexokinases A and B) [Radojkovic 1987]; mitochondrion (oleate decreases hexokinase-mitochondrial binding and abolishes insulin-mediated translocation of HK I. Under basal conditions, the fraction of hexokinase I that is mitochondrially bound is 5times greater than for hexokinase II. Insulin and ischemia cause a fourfold increase in hexokinase II binding but only a doubling of hexokinase I binding) [Southworth 2007]; mitochondrion (under basal conditions, the fraction of hexokinase I that is mitochondrially bound is 5times greater than for hexokinase II. Insulin and ischemia cause a fourfold increase in hexokinase II binding but only a doubling of hexokinase I binding) [Southworth 2007]; mitochondrion (key role for hexokinase activity and/or localization to the mitochondria in the regulation of neurite outgrowth in cultured adult sensory neurons) [Wang 2008]; mitochondrion [Zhuravliova 2009, Ziamajidi 2017]; cytosol (free glucokinase is localized in the cytosol) [Agius 2008]; nucleus (glucokinase regulatory protein causes accumulation of glucokinase in the nucleus) [Agius 2008]; cytoplasm (glucose levels higher 5 mM or fructose addition to the medium causes a rapid translocation of glucokinase to a predominant cytoplasmic localization) [Iynedjian 2009]; nucleus (glucokinase is mainly localized to the nuclei at glucose concentrations around 5 mM) [Iynedjian 2009]; mitochondrion (hexokinase type I) [Cifuentes 2008]; soluble (glucokinase) [Cifuentes 2008]; cytosol (glucokinase becomes active when it is released from glucokinase regulatory protein and translocates to the cytosol) [Hiskett 2009]; cytosol (HKII translocates between mitochondria and the cytosol in response to glucose, glucose 6-phosphate and Akt) [John 2011]; mitochondrion (HKI remains strongly bound to mitochondria) [John 2011]; mitochondrion (HKII translocates between mitochondria and the cytosol in response to glucose, glucose 6-phosphate and Akt) [John 2011]

References:
[Easterby 1982] Easterby, J.S.; Qadri, S.S. Hexokinase type II from rat skeletal muscle (1982), Methods Enzymol., 90, 11-15.
[Nakashima 1988] Nakashima, R.A.; Paggi, M.G.; Scott, L.J.; Pedersen, P.L. Purification and characterization of a bindable form of mitochondrial bound hexokinase from the highly glycolytic AS-30D rat hepatoma cell line (1988), Cancer Res., 48, 913-919.
[Hashimoto 2002] Hashimoto, M.; Wilson, J.E. Kinetic and regulatory properties of HK I+, a modified form of the type I isozyme of mammalian hexokinase in which interactions between the N- and C-terminal halves have been disrupted (2002), Arch. Biochem. Biophys., 399, 109-115.
[Serafini 1986] Serafini, G.; Magnani, M.; Stocchi, V.; Dacha, M.; Forniani, G. Rat red blood cell hexokinase purification, properties and age-dependence (1986), Mol. Cell. Biochem., 69, 179-185.
[Vandercammen 1991] Vandercammen, A.; Van Schaftingen, E. Competitive inhibition of liver glucokinase by its regulatory protein (1991), Eur. J. Biochem., 200, 545-551.
[Nemat-Gorgani 1985] Nemat-Gorgani, M.; Wilson, J.E. Acidic phospholipids may inhibit rat brain hexokinase by interaction at the nucleotide binding site (1985), Arch. Biochem. Biophys., 236, 220-227.
[Radojkovic 1987] Radojkovic, J.; Ureta, T. Hexokinase isoenzymes from the Novikoff hepatoma. Purification, kinetic and structural characterization, with emphasis on hexokinase C (1987), Biochem. J., 242, 895-903.
[White 1989] White, T.K.; Wilson, J.E. Isolation and characterization of the discrete N- and C-terminal halves of rat brain hexokinase: retention of full catalytic activity in the isolated C-terminal half (1989), Arch. Biochem. Biophys., 274, 375-393.
[Sui 2002] Sui, D.; Wilson, J.E. Purification of the type II and type III isozymes of rat hexokinase, expressed in yeast (2002), Protein Expr. Purif., 24, 83-89.
[Schuit 1999] Schuit, F.; Moens, K.; Heimberg, H.; Pipeleers, D. Cellular origin of hexokinase in pancreatic islets (1999), J. Biol. Chem., 274, 32803-32809.
[Muzi 2001] Muzi, M.; Freeman, S.D.; Burrows, R.C.; Wiseman, R.W.; Link, J.M.; Krohn, K.A.; Graham, M.M.; Spence, A.M. Kinetic characterization of hexokinase isoenzymes from glioma cells: Implications for FDG imaging of human brain tumors (2001), Nucl. Med. Biol., 28, 107-116.
[Sebastian 1999] Sebastian, S.; Wilson, J.E.; Mulichak, A.; Garavito, R.M. Allosteric regulation of type I hexokinase: A site-directed mutational study indicating location of the functional glucose 6-phosphate binding site in the N-terminal half of the enzyme (1999), Arch. Biochem. Biophys., 362, 203-210.
[Tu 1996] Tu, J.; Tuch, B.E. Glucose regulates the maximal velocities of glucokinase and glucose utilization in the immature fetal rat pancreatic islet (1996), Diabetes, 45, 1068-1075.
[Takeuchi 1996] Takeuchi, H.; Inoue, Y.; Ishihara, H.; Oka, Y. Overexpression of either liver type or pancreatic beta cell type glucokinase via recombinant adenovirus enhances glucose oxidation in isolated rat hepatocytes (1996), FEBS Lett., 393, 60-64.
[Roncero 2000] Roncero, I.; Alvarez, E.; Vazquez, P.; Blazquez, E. Functional glucokinase isoforms are expressed in rat brain (2000), J. Neurochem., 74, 1848-1857.
[Monasterio 2003] Monasterio, O.; Cardenas, M.L. Kinetic studies of rat liver hexokinase D ('glucokinase') in non-co-operative conditions show an ordered mechanism with MgADP as the last product to be released (2003), Biochem. J., 371, 29-38.
[Brocklehurst 2004] Brocklehurst, K.J.; Davies, R.A.; Agius, L. Differences in regulatory properties between human and rat glucokinase regulatory protein (2004), Biochem. J., 378, 693-697.
[Grimsby 2003] Grimsby, J.; Sarabu, R.; Corbett, W.L.; Haynes, N.E.; Bizzarro, F.T.; Coffey, J.W.; Guertin, K.R.; Hilliard, D.W.; Kester, R.F.; Mahaney, P.E.; Marcus, L.; Qi, L.; Spence, C.L.; Tengi, J.; Magnuson, M.A.; Chu, C.A.; Dvorozniak, M.T.; Matschinsky, F.M.; Grippo, J.F. Allosteric activators of glucokinase: potential role in diabetes therapy (2003), Science, 301, 370-373.
[Southworth 2007] Southworth, R.; Davey, K.A.; Warley, A.; Garlick, P.B. A reevaluation of the roles of hexokinase I and II in the heart (2007), Am. J. Physiol. Heart Circ. Physiol., 292, H378-H386.
[Zelent 2005] Zelent, D.; Najafi, H.; Odili, S.; Buettger, C.; Weik-Collins, H.; Li, C.; Doliba, N.; Grimsby, J.; Matschinsky, F.M. Glucokinase and glucose homeostasis: proven concepts and new ideas (2005), Biochem. Soc. Trans., 33, 306-310.
[Baltrusch 2005] Baltrusch, S.; Francini, F.; Lenzen, S.; Tiedge, M. Interaction of glucokinase with the liver regulatory protein is conferred by leucine-asparagine motifs of the enzyme (2005), Diabetes, 54, 2829-2837.
[Marin-Hernandez 2006] Marin-Hernandez, A.; Rodriguez-Enriquez, S.; Vital-Gonzalez, P.A.; Flores-Rodriguez, F.L.; Macias-Silva, M.; Sosa-Garrocho, M.; Moreno-Sanchez, R. Determining and understanding the control of glycolysis in fast-growth tumor cells. Flux control by an over-expressed but strongly product-inhibited hexokinase (2006), FEBS J., 273, 1975-1988.
[Futamura 2006] Futamura, M.; Hosaka, H.; Kadotani, A.; Shimazaki, H.; Sasaki, K.; Ohyama, S.; Nishimura, T.; Eiki, J.; Nagata, Y. An allosteric activator of glucokinase impairs the interaction of glucokinase and glucokinase regulatory protein and regulates glucose metabolism (2006), J. Biol. Chem., 281, 37668-37674.
[Sanz 2007] Sanz, C.; Roncero, I.; Vazquez, P.; Navas, M.A.; Blazquez, E. Effects of glucose and insulin on glucokinase activity in rat hypothalamus (2007), J. Endocrinol., 193, 259-267.
[Sorenson 2007] Sorenson, R.L.; Stout, L.E.; Brelje, T.C.; Jetton, T.L.; Matschinsky, F.M. Immunohistochemical evidence for the presence of glucokinase in the gonadotropes and thyrotropes of the anterior pituitary gland of rat and monkey (2007), J. Histochem. Cytochem., 55, 555-566.
[Romero-Navarro 2006] Romero-Navarro, G.; Lopez-Aceves, T.; Rojas-Ochoa, A.; Fernandez Mejia, C. Effect of dichlorvos on hepatic and pancreatic glucokinase activity and gene expression, and on insulin mRNA levels (2006), Life Sci., 78, 1015-1020.
[Zhang 2008] Zhang, Y.; Bulur, N.; Peltier, S.; Carpentier, Y.A.; Malaisse, W.J.; Sener, A. Long-chain fatty acyl-coenzyme A-induced inhibition of glucokinase in pancreatic islets from rats depleted in long-chain polyunsaturated omega3 fatty acids (2008), Cell Biochem. Funct., 26, 233-237.
[Wang 2008] Wang, Z.; Gardiner, N.J.; Fernyhough, P. Blockade of hexokinase activity and binding to mitochondria inhibits neurite outgrowth in cultured adult rat sensory neurons (2008), Neurosci. Lett., 434, 6-11.
[Zhuravliova 2009] Zhuravliova, E.; Barbakadze, T.; Zaalishvili, E.; Chipashvili, M.; Koshoridze, N.; Mikeladze, D. Social isolation in rats inhibits oxidative metabolism, decreases the content of mitochondrial K-Ras and activates mitochondrial hexokinase (2009), Behav. Brain Res., 205, 377-383.
[Agius 2008] Agius, L. Glucokinase and molecular aspects of liver glycogen metabolism (2008), Biochem. J., 414, 1-18.
[Nishimura 2009] Nishimura, T.; Iino, T.; Mitsuya, M.; Bamba, M.; Watanabe, H.; Tsukahara, D.; Kamata, K.; Sasaki, K.; Ohyama, S.; Hosaka, H.; Futamura, M.; Nagata, Y.; Eiki, J. Identification of novel and potent 2-amino benzamide derivatives as allosteric glucokinase activators (2009), Bioorg. Med. Chem. Lett., 19, 1357-1360.
[Iynedjian 2009] Iynedjian, P.B. Molecular physiology of mammalian glucokinase (2009), Cell. Mol. Life Sci., 66, 27-42.
[Wei 2009] Wei, P.; Shi, M.; Barnum, S.; Cho, H.; Carlson, T.; Fraser, J.D. Effects of glucokinase activators GKA50 and LY2121260 on proliferation and apoptosis in pancreatic INS-1 beta cells (2009), Diabetologia, 52, 2142-2150.
[Cifuentes 2008] Cifuentes, D.; Martinez-Pons, C.; Garcia-Rocha, M.; Galina, A.; Ribas de Pouplana, L.; Guinovart, J.J. Hepatic glycogen synthesis in the absence of glucokinase: the case of embryonic liver (2008), J. Biol. Chem., 283, 5642-5649.
[Polakof 2009b] Polakof, S.; Miguez, J.M.; Soengas, J.L. A hepatic protein modulates glucokinase activity in fish and avian liver: a comparative study (2009), J. Comp. Physiol. B, 179, 643-652.
[Genabai 2009] Genabai, N.K.; Vavaiya, K.V.; Briski, K.P. Adaptation of glucokinase gene expression in the rat dorsal vagal complex in a model for recurrent intermediate insulin-induced hypoglycemia: impact of gender (2009), J. Mol. Neurosci., 37, 80-85.
[Roncero 2009] Roncero, I.; Sanz, C.; Alvarez, E.; Vazquez, P.; Barrio, P.A.; Blazquez, E. Glucokinase and glucokinase regulatory proteins are functionally coexpressed before birth in the rat brain (2009), J. Neuroendocrinol., 21, 973-981.
[Vilches-Flores 2009] Vilches-Flores, A.; Tovar, A.R.; Marin-Hernandez, A.; Rojas-Ochoa, A.; Fernandez-Mejia, C. Biotin increases glucokinase expression via soluble guanylate cyclase/protein kinase G, adenosine triphosphate production and autocrine action of insulin in pancreatic rat islets (2009), J. Nutr. Biochem., 21, 606-612.
[Hiskett 2009] Hiskett, E.K.; Suwitheechon, O.U.; Lindbloom-Hawley, S.; Boyle, D.L.; Schermerhorn, T. Lack of glucokinase regulatory protein expression may contribute to low glucokinase activity in feline liver (2009), Vet. Res. Commun., 33, 227-240.
[John 2011] John, S.; Weiss, J.N.; Ribalet, B. Subcellular localization of hexokinases I and II directs the metabolic fate of glucose (2011), PLoS ONE, 6, e17674.
[Mergenthaler 2012] Mergenthaler, P.; Kahl, A.; Kamitz, A.; van Laak, V.; Stohlmann, K.; Thomsen, S.; Klawitter, H.; Przesdzing, I.; Neeb, L.; Freyer, D.; Priller, J.; Collins, T.J.; Megow, D.; Dirnagl, U.; Andrews, D.W.; Meisel, A. Mitochondrial hexokinase II (HKII) and phosphoprotein enriched in astrocytes (PEA15) form a molecular switch governing cellular fate depending on the metabolic state (2012), Proc. Natl. Acad. Sci. USA, 109, 1518-1523.
[Roberts 2014] Roberts, D.J.; Tan-Sah, V.P.; Ding, E.Y.; Smith, J.M.; Miyamoto, S. Hexokinase-II positively regulates glucose starvation-induced autophagy through TORC1 inhibition (2014), Mol. Cell, 53, 521-533.
[Ziamajidi 2017] Ziamajidi, N.; Jamshidi, S.; Ehsani-Zonouz, A. In-silico and in-vitro investigation on the phenylalanine metabolites' interactions with hexokinase of Rat's brain mitochondria (2017), J. Bioenerg. Biomembr., 49, 139-147 .